Organism: Homo sapiens

Components:
1. MCM9 (DNA helicase MCM9, UniProt Q9NXL9)
2. MCM8 (DNA helicase MCM8, UniProt Q9UJA3)

EC: 3.6.4.12
Rhea reactions: RHEA:13065
hu.MAP: huMAP3_02989.1
Evidence: physical interaction evidence used in manual assertion (ECO:0000353); intact:EBI-27098094
References: PMID 30743181, PMID 26300262

Complex: MCM8-MCM9 DNA helicase complex
Complex Portal accession: CPX-7113

DNA helicase which binds single-stranded DNA and functions in both homologous recombination repair of DNA interstrand crosslinks and DNA mismatch repair.

Properties: May be active as a heterohexamer which encircles the DNA strand.

Gene Ontology: nucleus (GO:0005634); MCM8-MCM9 complex (GO:0097362); DNA helicase activity (GO:0003678); single-stranded DNA binding (GO:0003697); double-strand break repair via homologous recombination (GO:0000724); mismatch repair involved in maintenance of fidelity involved in DNA-dependent DNA replication (GO:0070716)